Pyruvate metabolism in an unnamed organism
Subsystem of iKS1317 (BioModels BIOMD0000001087), a genome-scale metabolic model of an unnamed organism. It holds 26 reactions and 49 genes.
The model assigns no subsystems; reactions are grouped by the KEGG pathway of their KEGG reaction, so a group may be only a fragment of its pathway.

reaction | equation | compartment | EC | gene rule | PMID
aldehyde dehydrogenase (acetaldehyde, NAD) | Acetaldehyde + H2O + Nicotinamide adenine dinucleotide => Acetate + 2 H+ + Nicotinamide adenine dinucleotide - reduced | cytoplasm | 1.2.1.3 | SCO1174 or SCI30A.27c [SCO1706] or SCE9.27c [SCO3420] or SCK13.05c [SCO4913] or SC5H4.03 [SCO5679] | -
acetate kinase | Acetate + ATP <=> Acetyl phosphate + ADP | cytoplasm | 2.7.2.1 | SCO5424 | -
phosphotransacetylase | Acetyl-CoA + Phosphate <=> Acetyl phosphate + Coenzyme A | cytoplasm | 2.3.1.8 | SCO5425 | -
lactaldehyde dehydrogenase | H2O + L-Lactaldehyde + Nicotinamide adenine dinucleotide => 2 H+ + L-Lactate + Nicotinamide adenine dinucleotide - reduced | cytoplasm | 1.2.1.22 | SCE65.22 [SCO3486] | -
malate synthase | Acetyl-CoA + Glyoxylate + H2O => Coenzyme A + H+ + L-Malate | cytoplasm | 2.3.3.9 | SCO0983 or SCO6243 | -
malic enzyme (NAD) | L-Malate + Nicotinamide adenine dinucleotide => CO2 + Nicotinamide adenine dinucleotide - reduced + Pyruvate | cytoplasm | 1.1.1.39 | SCE59.10c [SCO2951] or 2SC7G11.23 [SCO5261] | -
Pyruvate,phosphate dikinase | ATP + Phosphate + Pyruvate => AMP + H+ + Phosphoenolpyruvate + Diphosphate | cytoplasm | 2.7.9.1 | SCJ12.20 [SCO0208] or SC7A8.33c [SCO2494] | -
phosphoenolpyruvate carboxylase | CO2 + H2O + Phosphoenolpyruvate => H+ + Oxaloacetate + Phosphate | cytoplasm | 4.1.1.31 | SCO3127 | -
phosphoenolpyruvate carboxykinase (GTP) | GTP + Oxaloacetate => CO2 + GDP + Phosphoenolpyruvate | cytoplasm | 4.1.1.32 | 2SCK36.02 [SCO4979] | -
pyruvate kinase | ADP + H+ + Phosphoenolpyruvate => ATP + Pyruvate | cytoplasm | 2.7.1.40 | SCO2014 or SCO5423 | -
D-lactate dehydrogenase | D-Lactate + Nicotinamide adenine dinucleotide <=> H+ + Nicotinamide adenine dinucleotide - reduced + Pyruvate | cytoplasm | 1.1.1.28 | SCO2118 or SCO3594 | -
pyruvate carboxylase | ATP + Bicarbonate + Pyruvate => ADP + H+ + Oxaloacetate + Phosphate | cytoplasm | 6.4.1.1 | SCO0546 | -
malate dehydrogenase | L-Malate + Nicotinamide adenine dinucleotide <=> H+ + Nicotinamide adenine dinucleotide - reduced + Oxaloacetate | cytoplasm | 1.1.1.37 | SCO4827 | -
Phosphoenolpyruvate carboxykinase (ATP) | ATP + Oxaloacetate => ADP + CO2 + Phosphoenolpyruvate | cytoplasm | 4.1.1.49 | - | -
ITP:oxaloacetate carboxy-lyase (adding ITP; phosphoenolpyruvate-forming) | ITP + Oxaloacetate <=> CO2 + IDP + Phosphoenolpyruvate | cytoplasm | 4.1.1.32 | 2SCK36.02 [SCO4979] | -
oxaloacetate carboxy-lyase (pyruvate-forming) | Oxaloacetate => CO2 + Pyruvate | cytoplasm | 1.1.1.38 | SCE59.10c [SCO2951] or 2SC7G11.23 [SCO5261] | -
Pyruvate,water dikinase | ATP + H2O + Pyruvate => AMP + 2 H+ + Phosphoenolpyruvate + Phosphate | cytoplasm | 2.7.9.2 | SCJ12.20 [SCO0208] | -
Pyruvate dehydrogenase (cytochrome) | H2O + Pyruvate + Ubiquinone => Acetate + CO2 + ubiquinol-8 | cytoplasm | 1.2.5.1 | SC1A9.19 [SCO6155] or SC6D11.08 [SCO7412] | -
malic enzyme (NADP) | L-Malate + Nicotinamide adenine dinucleotide phosphate => CO2 + Nicotinamide adenine dinucleotide phosphate - reduced + Pyruvate | cytoplasm | 1.1.1.40 | 2SC7G11.23 [SCO5261] | -
fumarase | Fumarate + H2O <=> L-Malate | cytoplasm | 4.2.1.2 | fumC [SCO5042] or SCO5044 | -
acetyl-CoA C-acetyltransferase | 2 Acetyl-CoA <=> Acetoacetyl-CoA + Coenzyme A | cytoplasm | 2.3.1.9 | SCE25.20 [SCO3079] or SCD35.09 [SCO4502] or SC8F4.03 [SCO5399] or SC5F2A.14 [SCO6731] or SC6A5.37 [SCO6788] | -
acetyl-CoA carboxylase | Acetyl-CoA + ATP + Bicarbonate => ADP + H+ + Malonyl-CoA + Phosphate | cytoplasm | 6.4.1.2 | (SCC24.16 [SCO2445] or (SC1C2.16 [SCO5535] and SC1C2.17 [SCO5536])) and (SCO2777 or SCO4921 or SCO6271) | -
2-isopropylmalate synthase | 3-Methyl-2-oxobutanoate + Acetyl-CoA + H2O => 3-Carboxy-3-hydroxy-4-methylpentanoate + Coenzyme A + H+ | cytoplasm | 2.3.3.13 | SCO2528 or SC1C2.10 [SCO5529] | -
succinate:quinone oxidoreductase | Quinone + Succinate <=> Fumarate + Hydroquinone | cytoplasm | 1.3.5.1, 1.3.5.4 | (SCM10.10c [SCO0922] or sdhB [SCO4855] or SCO5106) and (sdhA [SCO0923] or sdhA [SCO4856] or sdhA [SCO5107] or SC4B10.10c [SCO7109]) | -
enzyme N6-(dihydrolipoyl)lysine:NAD+ oxidoreductase | Enzyme N6-(dihydrolipoyl)lysine + Nicotinamide adenine dinucleotide <=> Enzyme N6-(lipoyl)lysine + Nicotinamide adenine dinucleotide - reduced | cytoplasm | 1.8.1.4 | SCM1.17c [SCO0884] or SCO2180 or SCK13.11 [SCO4919] | -
acetyl-CoA:enzyme N6-(dihydrolipoyl)lysine S-acetyltransferase | Enzyme N6-(dihydrolipoyl)lysine + Acetyl-CoA + H+ <=> S-Acetyldihydrolipoamide + Coenzyme A | cytoplasm | 2.3.1.12 | SCO3815 or SCO3829 | -

Genes: SCO1174, SCI30A.27c, SCE9.27c, SCK13.05c, SC5H4.03, SCE65.22, SCO0983, SCO6243, SCE59.10c, 2SC7G11.23, 2SCK36.02, SCO3127, fumC, SCO5044, SCO4827, SCJ12.20, SC7A8.33c, SCO2014, SCO5423, SCE25.20, SCD35.09, SC8F4.03, SC5F2A.14, SC6A5.37, SCC24.16, SC1C2.16, SC1C2.17, SCO2777, SCO4921, SCO6271, SCO5424, SCO2118, SCO3594, SCO0546, SCO5425, SCO2528, SC1C2.10, SC1A9.19, SC6D11.08, SCM10.10c, sdhB, SCO5106, sdhA, SC4B10.10c, SCM1.17c, SCO2180, SCK13.11, SCO3815, SCO3829